Organisms with evidence: Helicobacter pylori 26695, Pseudomonas aeruginosa, Vibrio cholerae O37
Source: MetaCyc
The source copy stores no step order; order and directions below are inferred from shared metabolites.

Reactions in order:
1. UDP-N-acetyl-α-D-glucosamine => UDP-2-acetamido-2,6-dideoxy-β-L-arabino-hex-4-ulose + H2O (EC 4.2.1.115)
   enzyme: UDP-N-acetylglucosamine 4,6-dehydratase [Helicobacter pylori], encoded by pseB (HP_0840); cofactors: NADP+; inhibited by UDP-α-D-galactose
   enzyme: UDP-N-acetylglucosamine 4,6-dehydratase [Pseudomonas aeruginosa], encoded by wbjB (Q9KID0); cofactors: NADP+
   enzyme: UDP-N-acetylglucosamine 4,6-dehydratase [Vibrio cholerae O37], encoded by wbvB (Q8L348)
   enzyme: UDP-N-acetylglucosamine 4,6-dehydratase (configuration-inverting), encoded by pseB (A0A0A8J869)
2. UDP-2-acetamido-2,6-dideoxy-β-L-arabino-hex-4-ulose + L-glutamate <=> UDP-4-amino-4,6-dideoxy-N-acetyl-β-L-idosamine + 2-oxoglutarate (EC 2.6.1.34)
   enzyme: UDP-4-amino-4,6-dideoxy-N-acetyl-β-L-idosamine transaminase, encoded by orf2 (A0A0A8J5M3)
3. UDP-4-amino-4,6-dideoxy-N-acetyl-β-L-idosamine + acetyl-CoA => UDP-2,4-diacetamido-2,4,6-trideoxy-β-L-idopyranose + coenzyme A + H+ (EC 2.3.1.-)
   enzyme: UDP-4-amino-4,6-dideoxy-N-acetyl-β-L-idosamine acetyltransferase, encoded by orf5 (A0A0A8J540)
4. UDP-2,4-diacetamido-2,4,6-trideoxy-β-L-idopyranose <=> UDP-2,4-diacetamido-2,4,6-trideoxy-β-L-gulopyranose (EC 5.1.3.-)
   enzyme: UDP-2,4-diacetamido-2,4,6-trideoxy-β-L-idopyranose C2-epimerase, encoded by orf3 (A0A0D3QU48)
5. UDP-2,4-diacetamido-2,4,6-trideoxy-β-L-gulopyranose + H2O => 2,4-diacetamido-2,4,6-trideoxy-β-L-gulopyranose + UDP + H+ (EC 3.6.1.-)
   enzyme: UDP-2,4-diacetamido-2,4,6-trideoxy-β-L-gulopyranose hydrolase, encoded by orf6 (A0A0A8J873)
6. 2,4-diacetamido-2,4,6-trideoxy-β-L-gulopyranose + phosphoenolpyruvate + H2O => 5,7-diacetamido-3,5,7,9-tetradeoxy-L-glycero-D-galacto-non-2-ulosonate + phosphate (EC 2.5.1.-)
   enzyme: diacetamido-8-epilegionaminic acid synthase, encoded by orf4 (A0A0A8J6B3)
7. 5,7-diacetamido-3,5,7,9-tetradeoxy-L-glycero-D-galacto-non-2-ulosonate + CTP => CMP-5,7-diacetamido-3,5,7,9-tetradeoxy-L-glycero-D-galacto-non-2-ulosonate + diphosphate (EC 2.7.7.-)
   enzyme: diacetamido-8-epilegionaminic acid cytidylyl transferase, encoded by orf8 (A0A0A8J686)

Genes (9): pseB, wbjB, wbvB, orf2, orf5, orf3, orf6, orf4, orf8

The pathway described above is: CMP-diacetamido-8-epilegionaminic acid biosynthesis

Identifier: PWY-7719
Synonyms: CMP-5,7-diacetamido-3,5,7,9-tetradeoxy-L-glycero-D-galacto-non-2-ulosonate biosynthesis,8eLeg5Ac7Ac biosynthesis
Pathway class: CMP-sugar Biosynthesis
Expected taxonomic range: Bacteria
